Curated chemical-gene interactions, Comparative Toxicogenomics Database
Organism: Mus musculus

The compound binds to:
- Drd1, Drd2 (PMID 8794996)

The compound binds to protein:
- Drd1 (PMID 9533112)

Interactions in context:
- the compound inhibits the reaction [Quinuclidinyl Benzilate binds to CHRM1 protein] (PMID 9533112)
- the compound inhibits the reaction [SCH 23390 binds to DRD1 protein] (PMID 9533112)
- the compound inhibits the reaction [Raclopride binds to DRD2 protein] (PMID 9533112)

Compound: Flunarizine (MeSH D005444)
